A drug

[Properties]
- Component: Imipenem, Cilastatin sodium, Relebactam

[Efficacy]
- Antibacterial

[Diseases]
- Uncomplicated urinary tract infection

[Targets]
- penicillin binding protein
- beta-lactamases

The drug described above: Imipenem, cilastatin and relebactam
KEGG drug D11621
Also called: Relebactam hydrate, imipenem hydrate and cilastatin sodium; Recarbrio (TN)

[Classification]
- Anatomical Therapeutic Chemical (ATC) classification > J ANTIINFECTIVES FOR SYSTEMIC USE > J01 ANTIBACTERIALS FOR SYSTEMIC USE > J01D OTHER BETA-LACTAM ANTIBACTERIALS > J01DH Carbapenems > J01DH56 Imipenem, cilastatin and relebactam
- USP drug classification > Antibacterials > Carbapenems > Cilastatin/ Imipenem/ Relebactam
- Therapeutic category of drugs in Japan > 6  Agents against pathologic organisms and parasites > 61  Antibiotics > 612  Acting mainly on gram-negative bacteria > 6129  Others
- Antimicrobials > Antibacterials > Cell wall biosynthesis inhibitor, beta-lactam > Carbapenem
- New drug approvals in the USA [br08319.html] > New molecular entities and new therapeutic biological products
- New drug approvals in Europe [br08329.html] > European public assessment reports (EPAR) authorised medicine
- New drug approvals in Japan [br08318.html] > Drugs with new active ingredients
- New drug approvals in the USA, Europe and Japan [br08328.html] > Approval dates by FDA, EMA and PMDA

[Comment]
- Therapeutic category: 6129
- ATC code: J01DH56
- Product: D11621<JP/US>

[Cross-references]
- PubChem: 405226488
